Energy Metabolism and Inflammation in Brain Aging and Alzheimer’s Disease
Energy Metabolism and Inflammation in Brain Aging and Alzheimer’s Disease. Fei Yin, et al. Free Radic Biol Med. ;100:108-122. PMC5094909, F1

Binding of the ligand to insulin receptor or IGF1 receptor activates the insulin receptor substrate (IRS). Binding of PI3K to the phosphorylated IRS activates the PI3K/Akt signaling network, whereas recruitment of Grb2 to the IRS results in Sos-mediated activation of the Ras-MAPK pathway. The PI3K/Akt pathway effects changes in carbohydrate and lipid metabolism and modulates glucose uptake, whereas the Ras-MAPK pathway is involved in cell growth and differentiation and protein synthesis.

Candidate Homo sapiens genes, from OCR of the figure and alias matching: INS, IGF1, GRB2
